Transport, Outer Membrane in Escherichia coli HS
Subsystem of iEcHS_1320, a genome-scale metabolic model of Escherichia coli HS. It holds 46 reactions and 24 genes.

- 1,4-alpha-D-glucan [extracellular space] → 1,4-alpha-D-glucan [periplasm]. 1,4-alpha-D-glucan transport via diffusion (extracellular to periplasm) irreversible (EC 2.4.1.161), encoded by malB.
- N-Acetylneuraminate [extracellular space] ⇌ N-Acetylneuraminate [periplasm]. N-acetylneuraminate transport via diffusion (extracellular to periplasm), encoded by EcHS_A4536 or ompF or ompC.
- Adenosine [extracellular space] ⇌ Adenosine [periplasm]. Adenosine transport via diffusion (extracellular to periplasm), encoded by tsx.
- Adenosylcobalamin [extracellular space] + H+ [periplasm] → Adenosylcobalamin [periplasm] + H+ [cytosol]. Adenosylcobalimin transport via ton system (extermal), encoded by btuB and (tonB and exbD and exbB).
- Aerobactin minus Fe3 [periplasm] + H+ [periplasm] → Aerobactin minus Fe3 [extracellular space] + H+ [cytosol]. Aerobactin secretion (to extracellular), no gene assigned.
- Aerobactin [extracellular space] + H+ [periplasm] → Aerobactin [periplasm] + H+ [cytosol]. Aerobactin transport via ton system (extracellular), no gene assigned.
- Cobinamide [extracellular space] + H+ [periplasm] → Cobinamide [periplasm] + H+ [cytosol]. Cobinamide transport via ton system (extermal), encoded by btuB and (tonB and exbD and exbB).
- Cob(I)alamin [extracellular space] + H+ [periplasm] → Cob(I)alamin [periplasm] + H+ [cytosol]. Cob(1)alamin transport via ton system (extermal), encoded by btuB and (tonB and exbD and exbB).
- Cu+ [cytosol] + H+ [extracellular space] → Cu+ [extracellular space] + H+ [cytosol]. Copper transport out via proton antiport, encoded by cusC and cusF and cusB and cusA.
- Deoxyadenosine [extracellular space] ⇌ Deoxyadenosine [periplasm]. Deoxyadenosine transport via diffusion (extracellular to periplasm), encoded by tsx.
- Deoxycytidine [extracellular space] ⇌ Deoxycytidine [periplasm]. Deoxycytidine transport via diffusion (extracellular to periplasm), encoded by tsx.
- Dodecanoate (n-C12:0) [extracellular space] → Dodecanoate (n-C12:0) [periplasm]. Fatty acid (dodecanoate) transport via facilitated irreversible diffusion (extracellular to periplasm), encoded by EcHS_A2495.
- Doxorubicin [periplasm] + H+ [periplasm] → Doxorubicin [extracellular space] + H+ [cytosol]. Doxorubicin transport via TolC system, encoded by acrA and acrD and tolC.
- Deoxyuridine [extracellular space] ⇌ Deoxyuridine [periplasm]. Deoxyuridine transport via diffusion (extracellular to periplasm), encoded by tsx.
- Chloramphenicol [periplasm] + H+ [periplasm] → Chloramphenicol [extracellular space] + H+ [cytosol]. Chloramphenicol transport via TolC system, encoded by acrA and acrD and tolC.
- Generic ferrioxamine-Fe-III [extracellular space] + H+ [periplasm] → Generic ferrioxamine-Fe-III [periplasm] + H+ [cytosol]. Ferroxamine transport via ton system (extracellular), encoded by fhuA and (tonB and exbD and exbB).
- Ferric 2,3-dihydroxybenzoylserine [extracellular space] + H+ [periplasm] → Ferric 2,3-dihydroxybenzoylserine [periplasm] + H+ [cytosol]. Ferric 2,3-dihydroxybenzoylserine transport via ton system (extracellular), encoded by (fiu and (tonB and exbD and exbB)) or (cirA and (tonB and exbD and exbB)).
- Fe(III)hydroxamate [extracellular space] + H+ [periplasm] → Fe(III)hydroxamate [periplasm] + H+ [cytosol]. Fe(III)hydroxamine transport via ton system (extracellular), encoded by fhuA and (tonB and exbD and exbB).
- Ferrichrome [extracellular space] + H+ [periplasm] → Ferrichrome [periplasm] + H+ [cytosol]. Ferrichrome transport via ton system (extracellular), encoded by fhuA and (tonB and exbD and exbB).
- Fusidic acid [periplasm] + H+ [periplasm] → Fusidic acid [extracellular space] + H+ [cytosol]. Fusidic acid transport via TolC system, encoded by acrA and acrD and tolC.
- Coprogen [extracellular space] + H+ [periplasm] → Coprogen [periplasm] + H+ [cytosol]. Coprogen transport via ton system (extracellular), encoded by fhuE and (tonB and exbD and exbB).
- Fe-enterobactin [extracellular space] + H+ [periplasm] → Fe-enterobactin [periplasm] + H+ [cytosol]. Fe-enterobactin transport via ton system (extracellular), encoded by fepA and (tonB and exbD and exbB).
- D-Glucose [extracellular space] → D-Glucose [periplasm]. Glucose transport via diffusion (extracellular to periplasm), encoded by malB.
- Hexadecanoate (n-C16:0) [extracellular space] → Hexadecanoate (n-C16:0) [periplasm]. Hexadecanoate transport via facilitated irreversible diffusion (extracellular to periplasm), encoded by EcHS_A2495.
- Hexadecenoate (n-C16:1) [extracellular space] → Hexadecenoate (n-C16:1) [periplasm]. Hexadecenoate transport via facilitated irreversible diffusion (extracellular to periplasm), encoded by EcHS_A2495.
- Guanine [extracellular space] ⇌ Guanine [periplasm]. Guanine transport via diffusion (extracellular to periplasm), encoded by tsx.
- Inosine [extracellular space] ⇌ Inosine [periplasm]. Inosine transport via diffusion (extracellular to periplasm), encoded by tsx.
- Maltohexaose [extracellular space] → Maltohexaose [periplasm]. Maltohexaose transport via diffusion (extracellular to periplasm) irreversible, encoded by malB.
- Maltopentaose [extracellular space] → Maltopentaose [periplasm]. MaltopentaoseMaltotriose transport via diffusion (extracellular to periplasm) irreversible, encoded by malB.
- Maltotriose [extracellular space] → Maltotriose [periplasm]. Maltotriose transport via diffusion (extracellular to periplasm) irreversible, encoded by malB.
- Maltotetraose [extracellular space] → Maltotetraose [periplasm]. MaltotetraoseMaltotriose transport via diffusion (extracellular to periplasm) irreversible, encoded by malB.
- Maltose [extracellular space] → Maltose [periplasm]. MaltoseMaltotriose transport via diffusion (extracellular to periplasm) irreversible, encoded by malB.
- Octadecanoate (n-C18:0) [extracellular space] → Octadecanoate (n-C18:0) [periplasm]. Octadecanoate transport via facilitated irreversible diffusion (extracellular to periplasm), encoded by EcHS_A2495.
- Octadecenoate (n-C18:1) [extracellular space] → Octadecenoate (n-C18:1) [periplasm]. Octadecenoate (n-C18:1) transport via facilitated irreversible diffusion (extracellular to periplasm), encoded by EcHS_A2495.
- Protoheme [periplasm] → Protoheme [extracellular space]. Protoheme transport irreversible out via diffusion (periplasm to extracellular), no gene assigned.
- H+ [periplasm] + Minocycline [periplasm] → H+ [cytosol] + Minocycline [extracellular space]. Minocycline transport via TolC system, encoded by acrA and acrD and tolC.
- Myo-Inositol hexakisphosphate [extracellular space] → Myo-Inositol hexakisphosphate [periplasm]. Myo-inositol phosphate transport via diffusion (extracellular to periplasm), no gene assigned.
- Tetradecanoate (n-C14:0) [extracellular space] → Tetradecanoate (n-C14:0) [periplasm]. Tetradecanoate transport via facilitated irreversible diffusion (extracellular to periplasm), encoded by EcHS_A2495.
- Tetradecenoate (n-C14:1) [extracellular space] → Tetradecenoate (n-C14:1) [periplasm]. Tetradecenoate transport via facilitated irreversible diffusion (extracellular to periplasm), encoded by EcHS_A2495.
- H+ [periplasm] + Tetracycline [periplasm] → H+ [cytosol] + Tetracycline [extracellular space]. Tetracycline transport via TolC system, encoded by acrA and acrD and tolC.
- Uridine [extracellular space] ⇌ Uridine [periplasm]. Uridine transport via diffusion (extracellular to periplasm), encoded by tsx.
- 4-Hydroxyphenylacetate [extracellular space] ⇌ 4-Hydroxyphenylacetate [periplasm]. 4-hydroxyphenylacetate transport via diffusion (extracellular to periplasm), encoded by phoE or ompF or ompN or ompC.
- Novobiocin [extracellular space] ⇌ Novobiocin [periplasm]. Novobiocin transport via diffusion (extracellular to periplasm), spontaneous (no gene).
- H+ [periplasm] + Novobiocin [periplasm] → H+ [cytosol] + Novobiocin [extracellular space]. Novobiocin transport via TolC system, encoded by acrA and acrD and tolC.
- Rifampin [extracellular space] ⇌ Rifampin [periplasm]. Rifampin transport via diffusion (extracellular to periplasm), spontaneous (no gene).
- H+ [periplasm] + Rifampin [periplasm] → H+ [cytosol] + Rifampin [extracellular space]. Rifampin transport via TolC system, encoded by acrA and acrD and tolC.

Genes: malB, EcHS_A4536, ompF, ompC, tsx, btuB, tonB, exbD, exbB, cusC, cusF, cusB, cusA, EcHS_A2495, acrA, acrD, tolC, fhuA, fiu, cirA, fhuE, fepA, phoE, ompN